EC 4.1.1.4: acetoacetate decarboxylase

Other names: acetoacetate carboxy-lyase
Class: Lyases (EC 4.-.-.-) > Carbon-carbon lyases (EC 4.1.-.-) > Carboxy-lyases (EC 4.1.1.-)
Reaction catalysed:
- acetoacetate + H(+) = acetone + CO2
Rhea reactions: acetoacetate + H(+) = acetone + CO2 (RHEA:19729)

Swiss-Prot proteins (33 in 30 organisms):
- Acidiphilium cryptum (strain JF-5): adc (A5FVT7)
- Beijerinckia indica subsp. indica (strain ATCC 9039 / DSM 1715 / NCIMB 8712): adc (B2IJF4)
- Bordetella avium (strain 197N): adc (Q2L048)
- Bradyrhizobium diazoefficiens (strain JCM 10833 / BCRC 13528 / IAM 13628 / NBRC 14792 / USDA 110): adc1 (Q89CN4), adc2 (Q89EP4)
- Burkholderia ambifaria (strain ATCC BAA-244 / DSM 16087 / CCUG 44356 / LMG 19182 / AMMD) (Burkholderia cepacia (strain AMMD)): adc (Q0B5P1)
- Burkholderia ambifaria (strain MC40-6): adc (B1YXQ0)
- Burkholderia cenocepacia (strain ATCC BAA-245 / DSM 16553 / LMG 16656 / NCTC 13227 / J2315 / CF5610) (Burkholderia cepacia (strain J2315)): adc (B4EG09)
- Burkholderia cenocepacia (strain HI2424): adc (A0B471)
- Burkholderia lata (strain ATCC 17760 / DSM 23089 / LMG 22485 / NCIMB 9086 / R18194 / 383): adc (Q38ZU0)
- Burkholderia mallei (strain ATCC 23344): adc (Q62EK3)
- Burkholderia mallei (strain NCTC 10229): adc (A2RZY1)
- Burkholderia mallei (strain NCTC 10247): adc (A3MAE3)
- Burkholderia multivorans (strain ATCC 17616 / 249): adc (A9AR15)
- Burkholderia orbicola (strain AU 1054): adc (Q1BK36)
- Burkholderia orbicola (strain MC0-3): adc (B1K259)
- Burkholderia pseudomallei (strain 1710b): adc (Q3JIC1)
- Burkholderia pseudomallei (strain K96243): adc (Q63PC7)
- Burkholderia vietnamiensis (strain G4 / LMG 22486) (Burkholderia cepacia (strain R1808)): adc (A4JKF7)
- Chromobacterium violaceum (strain ATCC 12472 / DSM 30191 / JCM 1249 / CCUG 213 / NBRC 12614 / NCIMB 9131 / NCTC 9757 / MK): adc (Q7NSA6)
- Clostridium acetobutylicum (strain ATCC 824 / DSM 792 / JCM 1419 / IAM 19013 / LMG 5710 / NBRC 13948 / NRRL B-527 / VKM B-1787 / 2291 / W): adc (P23670)
- Clostridium beijerinckii (Clostridium MP): adc (Q9RPK1)
- Clostridium beijerinckii (strain ATCC 51743 / NCIMB 8052) (Clostridium acetobutylicum): adc (A6M020)
- Clostridium botulinum (strain Eklund 17B / Type B): adc (B2TLN8)
- Clostridium pasteurianum: adc (P81336)
- Mesorhizobium japonicum (strain LMG 29417 / CECT 9101 / MAFF 303099) (Mesorhizobium loti (strain MAFF 303099)): adc1 (Q98AN6), adc2 (Q98IH6), adc3 (Q98FS9)
- Paraburkholderia phytofirmans (strain DSM 17436 / LMG 22146 / PsJN) (Burkholderia phytofirmans): adc (B2T319)
- Paraburkholderia xenovorans (strain LB400): adc (Q141C9)
- Ralstonia nicotianae (strain ATCC BAA-1114 / GMI1000) (Ralstonia solanacearum): adc (Q8XR10)
- Ralstonia pickettii (strain 12J): adc (B2UIG7)
- Streptomyces nogalater: adc (Q9EYI7)
